Pathway: carnitine metabolism
Organism: Salmonella arizonae (strain ATCC BAA-731 / CDC346-86 / RSK2980)

Class: Amine and polyamine metabolism

Member: Crotonobetainyl-CoA reductase, gene caiA (SARI_02927), UniProt A9MQH5, EC 1.3.8.13
  4-(trimethylamino)butanoyl-CoA + oxidized [electron-transfer flavoprotein] + H(+) = crotonobetainyl-CoA + reduced [electron-transfer flavoprotein] [RHEA:51584]
  Cofactors: FAD
  Location: Cytoplasm
  Evidence for the pathway: by sequence model
Member: Crotonobetaine/carnitine--CoA ligase, gene caiC (SARI_02929), UniProt A9MQH7, EC 6.2.1.48
  4-(trimethylamino)butanoate + ATP + CoA = 4-(trimethylamino)butanoyl-CoA + AMP + diphosphate [RHEA:55960]
  crotonobetaine + ATP + CoA = crotonobetainyl-CoA + AMP + diphosphate [RHEA:30079]
  (R)-carnitine + ATP + CoA = (R)-carnitinyl-CoA + AMP + diphosphate [RHEA:28514]
  Evidence for the pathway: by sequence model
Member: Carnitinyl-CoA dehydratase, gene caiD (SARI_02930), UniProt A9MR28, EC 4.2.1.149
  (R)-carnitinyl-CoA = crotonobetainyl-CoA + H2O [RHEA:28338]
  Evidence for the pathway: by sequence model
Member: L-carnitine/gamma-butyrobetaine antiporter, gene caiT (SARI_02926), UniProt A9MQH4
  4-(trimethylamino)butanoate(in) + (R)-carnitine(out) = 4-(trimethylamino)butanoate(out) + (R)-carnitine(in) [RHEA:29427]
  Location: Cell inner membrane; Multi-pass membrane protein
  Evidence for the pathway: by sequence model
